Subunit: POLRMT
Organism: Homo sapiens

Complexes listed under this subunit:
- POLRMT x2 [PDB; PDB:7pzp]
- POLRMT, TFB2M [PDB; PDB:9mn6, PDB:9mn7]
- POLRMT x2, TEFM x4 [PDB; PDB:5ola, PDB:8u8v, PDB:9mna, PDB:9bdc, PDB:8u8u, PDB:9bdd]